Biotransformation rule bt0365: 3,4-Dihydroxypyridine derivative -> 3(N-Formyl)-formiminopyruvate derivative (EAWAG-BBD)

Aerobic Likelihood: Neutral
EAWAG-BBD Reaction(s):
- Pyridine-3,4-diol (Oc1ccncc1O) + O2 => 3-(N-Formyl)-formiminopyruvate (O\C(=C\C=N/C=O)C([O-])=O); catalysed by pyridine-3,4-diol dioxygenase (EC 1.13.11.-); reference: Watson GK, Houghton C, Cain RB. Biochem J (1974) 140(2): 277-92.
Comments:
The reaction assigned to this rule produces an enol product. This spontaneously tautomerizes to the keto form, thus the keto form is shown in this rule.